Data on one enzyme class from the literature (BRENDA) (part 2 of 2)
Reaction: acetyl-CoA + a primary alcohol = CoA + an acetyl ester
Substrates and products in Saccharomyces uvarum: butanol + acetyl-CoA -> butyl acetate + CoA [Yoshioka 1981]; ethanol + acetyl-CoA -> ethyl acetate + CoA [Yoshioka 1981]; ethanol + butyryl-CoA -> ethyl butyrate + CoA [Yoshioka 1981]; hexanol + acetyl-CoA -> hexyl acetate + CoA [Yoshioka 1981]; isoamylalcohol + acetyl-CoA -> isoamyl acetate + CoA [Yoshioka 1981]; methanol + acetyl-CoA -> methyl acetate + CoA [Yoshioka 1981]; pentanol + acetyl-CoA -> pentyl acetate + CoA [Yoshioka 1981]; propanol + acetyl-CoA -> propyl acetate + CoA (low activity) [Yoshioka 1981]; acetyl-CoA + 2-phenylethanol -> CoA + 2-phenylethyl acetate [Stribny 2016]; acetyl-CoA + isoamyl alcohol -> CoA + isoamyl acetate [Stribny 2016]; acetyl-CoA + isobutanol -> CoA + isobutyl acetate [Stribny 2016]
Inhibitors (-) in Saccharomyces uvarum: 2,4,6-Trinitrobenzenesulfonic acid [Yoshioka 1981]; 5,5'-dithiobis(2-nitrobenzoate) (99% inhibition) [Yoshioka 1981]; Ag+ (1 mM, 92% inhibition) [Yoshioka 1981]; Cd2+ (1 mM, complete inhibition) [Yoshioka 1981]; Co2+ (1 mM, 83% inhibition) [Yoshioka 1981]; Cu2+ (1 mM, 99% inhibition) [Yoshioka 1981]; ergosterol (2 mM, 73% inhibition) [Yoshioka 1981]; Hg2+ (1 mM, 98% inhibition) [Yoshioka 1981]; iodoacetate [Yoshioka 1981]; linoleic acid (2 mM, 97% inhibition) [Yoshioka 1981]; linolenic acid (2 mM, 97% inhibition) [Yoshioka 1981]; monoolein (2 mM, 76% inhibition) [Yoshioka 1981]; monostearin (2 mM, 58% inhibition) [Yoshioka 1981]; Ni2+ (1 mM, 68% inhibition) [Yoshioka 1981]; oleoyl-CoA (2 mM, 87% inhibition) [Yoshioka 1981]; p-chloromercuribenzoate (98% inhibition) [Yoshioka 1981]; Pb2+ (1 mM, complete inhibition) [Yoshioka 1981]; phosphatidylinositol (2 mM, 97% inhibition) [Yoshioka 1981]; phosphatidylserine (2 mM, 88% inhibition) [Yoshioka 1981]; Tween 60 (2 mM, 77% inhibition) [Yoshioka 1981]; Tween 80 (2 mM, 89% inhibition) [Yoshioka 1981]; Zn2+ (1 mM, 97% inhibition) [Yoshioka 1981]
Specific activity in Saccharomyces uvarum: 0.00729 µmol/min/mg [Yoshioka 1981]
Function in Saccharomyces uvarum: physiological function (heterologous expression of the individual ATF1 and ATF2 genes in Saccharomyces cerevisiae results in the enhanced production of several higher alcohols and acetate esters. An increase of 2-phenylethyl acetate production is observed. When grown with individual amino acids as the nitrogen source, the strain that harbors ATF1 shows particularly high 2-phenylethyl acetate production and the strains with introduced ATF2 reveal increased production of isobutyl acetate, isoamyl acetate, and 2-phenylethyl acetate) [Stribny 2016]
Localisation in Saccharomyces uvarum: membrane (cell membrane bound) [Yoshioka 1981]
Molecular weight in Saccharomyces uvarum: 220000 Da (gel filtration) [Yoshioka 1981]
pH optimum in Saccharomyces uvarum: 7-8 [Yoshioka 1981]
pH range in Saccharomyces uvarum: 5-8.5 (approx. 40% of maximal activity at pH 5.0, 80% of maximal activity at pH 8.5) [Yoshioka 1981]
Temperature optimum in Saccharomyces uvarum: 30 °C [Yoshioka 1981]
Temperature range in Saccharomyces uvarum: 10-40 °C (25% of maximal activity at 10°C, 50% of maximal activity at 40°C) [Yoshioka 1981]
Cloning in Saccharomyces uvarum: cloning of Lg-ATF1 gene encoding alcohol acetyltransferase, expression in Saccharomyces cerevisiae [Fujii 1994]
Purification in Saccharomyces uvarum: Sepharose 6B, DEAE-Sephadex A50, partially purified [Yoshioka 1981]
Substrates and products in Cymbopogon martinii: geraniol + acetyl-CoA -> CoA + geranyl acetate [Sharma 2005]; acetyl-CoA + (-)-beta-citronellol -> CoA + (-)-beta-citronellyl acetate [Sharma 2013]; acetyl-CoA + cis-hex-3-en-1-ol -> CoA + cis-hex-3-enyl acetate [Sharma 2013]; acetyl-CoA + geraniol -> CoA + geranyl acetate [Sharma 2013]; acetyl-CoA + heptanol -> CoA + heptyl acetate [Sharma 2013]; acetyl-CoA + nonanol -> CoA + nonyl acetate [Sharma 2013]; acetyl-CoA + octanol -> CoA + octyl acetate [Sharma 2013]; no sustrates: methanol, ethanol, isopropanol, isoamylalcohol, linalool, menthol, carveol, 1-phenylethanol, tertiary butyl alcohol [Sharma 2013]
Metals and ions in Cymbopogon martinii: not stimulatory: Li+, K+, Na+, Ni+, Mn2+, Hg2+, Zn2+ and Cu2++ [Sharma 2013]
Inhibitors (-) in Cymbopogon martinii: Cu2+ (5 mM, no residual activity) [Sharma 2013]; Hg2+ (5 mM, no residual activity) [Sharma 2013]; Zn2+ (5 mM, no residual activity) [Sharma 2013]
KM in Cymbopogon martinii: 0.164 mM for cis-hex-3-en-1-ol (pH 8.0, 30°C) [Sharma 2013]; 0.276 mM for (-)-beta-citronellol (pH 8.0, 30°C) [Sharma 2013]; 0.316 mM for Heptanol (pH 8.0, 30°C) [Sharma 2013]; 0.562 mM for Octanol (pH 8.0, 30°C) [Sharma 2013]; 0.775 mM for geraniol (pH 8.0, 30°C) [Sharma 2013]; 0.853 mM for Nonanol (pH 8.0, 30°C) [Sharma 2013]
kcat in Cymbopogon martinii: 0.06 s-1 for cis-hex-3-en-1-ol (pH 8.0, 30°C) [Sharma 2013]; 0.199 s-1 for (-)-beta-citronellol (pH 8.0, 30°C) [Sharma 2013]; 0.201 s-1 for Heptanol (pH 8.0, 30°C) [Sharma 2013]; 0.213 s-1 for Octanol (pH 8.0, 30°C) [Sharma 2013]; 0.272 s-1 for Nonanol (pH 8.0, 30°C) [Sharma 2013]; 0.287 s-1 for geraniol (pH 8.0, 30°C) [Sharma 2013]
kcat/KM in Cymbopogon martinii: 0.319 mM-1 s-1 for Nonanol (pH 8.0, 30°C) [Sharma 2013]; 0.366 mM-1 s-1 for geraniol (pH 8.0, 30°C) [Sharma 2013]; 0.366 mM-1 s-1 for cis-hex-3-en-1-ol (pH 8.0, 30°C) [Sharma 2013]; 0.378 mM-1 s-1 for Octanol (pH 8.0, 30°C) [Sharma 2013]; 0.636 mM-1 s-1 for Heptanol (pH 8.0, 30°C) [Sharma 2013]; 0.72-1 mM-1 s-1 for (-)-beta-citronellol (pH 8.0, 30°C) [Sharma 2013]
Specific activity in Cymbopogon martinii: reliable and steady assay, trichloroacetic acid-facilitated coenzyme A-SH-stabilization-based end-point spectrophotometric 5,5'-dithiobis-2-nitrobenzoic acid assay for plant terpene alcohol acetyltransferase [Sharma 2005]
Source tissue in Cymbopogon martinii: leaf [Sharma 2005, Sharma 2013]
Subunits in Cymbopogon martinii: monomer (1 * 43000, SDS-PAGE and MALDI-TOF) [Sharma 2013]
Molecular weight in Cymbopogon martinii: 43000 Da (gel filtration) [Sharma 2013]
pH optimum in Cymbopogon martinii: 8 [Sharma 2013]
pH range in Cymbopogon martinii: 7 (75% of maximum activity) [Sharma 2013]
Temperature optimum in Cymbopogon martinii: 30 °C [Sharma 2013]
pI in Cymbopogon martinii: 5.3 (isoelectric focusing) [Sharma 2013]
Substrates and products in Petunia x hybrida: 1-octanol + acetyl-CoA -> acetyl-CoA + 1-octanol [Dexter 2007]; 2-phenylethanol + acetyl-CoA -> 2-phenylethyl acetate + CoA [Dexter 2007]; benzyl alcohol + acetyl-CoA -> benzyl acetate + CoA [Dexter 2007]; cinnamyl alcohol + acetyl-CoA -> cinnamyl acetate + CoA [Dexter 2007]; coniferyl alcohol + acetyl-CoA -> coniferyl acetate + CoA [Dexter 2007]; geraniol + acetyl-CoA -> geranyl acetate + CoA [Dexter 2007]; sinapyl alcohol + acetyl-CoA -> sinapyl acetate + CoA (71% of the activity with coniferyl alcohol) [Dexter 2007]
KM in Petunia x hybrida: 0.0226 mM for acetyl-CoA (apparent KM value of recombinant protein with benzyl alcohol, pH 7.5, 20°C) [Dexter 2007]; 0.0275 mM for coniferyl alcohol (apparent KM value of recombinant protein with acetyl-CoA, pH 7.5, 20°C) [Dexter 2007]; 0.0306 mM for acetyl-CoA (apparent KM value of recombinant protein with coniferyl alcohol, pH 6.0, 20°C) [Dexter 2007]; 0.0441 mM for acetyl-CoA (apparent KM value of recombinant protein with coniferyl alcohol, pH 7.5, 20°C) [Dexter 2007]; 0.0451 mM for acetyl-CoA (apparent KM value of recombinant protein with 2-phenylethanol, pH 7.5, 20°C) [Dexter 2007]; 0.0565 mM for coniferyl alcohol (apparent KM value of recombinant protein with acetyl-CoA, pH 6.0, 20°C) [Dexter 2007]; 3.6 mM for 2-phenylethanol (apparent KM value of recombinant protein with acetyl-CoA, pH 7.5, 20°C) [Dexter 2007]; 4.5 mM for benzyl alcohol (apparent KM value of recombinant protein with acetyl-CoA, pH 7.5, 20°C) [Dexter 2007]
kcat in Petunia x hybrida: 0.81 s-1 for coniferyl alcohol (recombinant protein with acetyl-CoA, pH 7.5, 20°C) [Dexter 2007]; 0.82 s-1 for benzyl alcohol (recombinant protein with acetyl-CoA, pH 7.5, 20°C) [Dexter 2007]; 0.91 s-1 for 2-phenylethanol (recombinant protein with acetyl-CoA, pH 7.5, 20°C) [Dexter 2007]; 0.93 s-1 for acetyl-CoA (recombinant protein with 2-phenylethanol, pH 7.5, 20°C) [Dexter 2007]; 1.13 s-1 for acetyl-CoA (recombinant protein with benzyl alcohol, pH 7.5, 20°C) [Dexter 2007]; 1.51 s-1 for acetyl-CoA (recombinant protein with coniferyl alcohol, pH 7.5, 20°C) [Dexter 2007]; 2.05 s-1 for coniferyl alcohol (recombinant protein with acetyl-CoA, pH 6.0, 20°C) [Dexter 2007]; 2.32 s-1 for acetyl-CoA (recombinant protein with coniferyl alcohol, pH 6.0, 20°C) [Dexter 2007]
Expression in Petunia x hybrida: down-regulated (PhCFAT transcript levels decrease after ethylene release, diurnal rhythm of PhCFAT expression) [Dexter 2007]
pH optimum in Petunia x hybrida: 6 (highest activity with coniferyl alcohol) [Dexter 2007]
pH range in Petunia x hybrida: 3.5-8.5 [Dexter 2007]
Cloning in Petunia x hybrida: complete coding region of PhCFAT cDNA subcloned into expression vector pET-28a and expressed in Escherichia coli [Dexter 2007]
Purification in Petunia x hybrida: recombinant protein purified to 99% homogeneity using nickel-based affinity chromatography [Dexter 2007]
Substrates and products in Hanseniaspora valbyensis: acetyl-CoA + 2-phenylethyl alcohol -> CoA + 2-phenylethyl acetate (relative activity: 100%) [Wang 2008]; acetyl-CoA + ethanol -> CoA + ethyl acetate (relative activity: 27%) [Wang 2008]; acetyl-CoA + isoamyl alcohol -> CoA + isoamyl acetate (relative activity: 73%) [Wang 2008]; acetyl-CoA + n-butanol -> CoA + butyl acetate (relative activity: 17%) [Wang 2008]
Activators (+) in Hanseniaspora valbyensis: Mg2+ [Wang 2008]
Inhibitors (-) in Hanseniaspora valbyensis: Ag+ (relative activity: 24%) [Wang 2008]; Ca2+ (relative activity: 94%) [Wang 2008]; Cd2+ (relative activity: 23%) [Wang 2008]; Cu2+ (relative activity: 20%) [Wang 2008]; EDTA (relative activity: 90%) [Wang 2008]; Hg2+ (relative activity: 3%) [Wang 2008]; Mn2+ (relative activity: 71%) [Wang 2008]; Na+ (relative activity: 98%) [Wang 2008]; Pb2+ (relative activity: 4%) [Wang 2008]; Zn2+ (relative activity: 9%) [Wang 2008]
KM in Hanseniaspora valbyensis: 12.7 mM for 2-phenylethyl alcohol [Wang 2008]; 23.2 mM for isoamyl alcohol [Wang 2008]
Molecular weight in Hanseniaspora valbyensis: 37000 Da (SDS-PAGE) [Wang 2008]
pH optimum in Hanseniaspora valbyensis: 7 [Wang 2008]
pH range in Hanseniaspora valbyensis: 7-8 [Wang 2008]
Temperature optimum in Hanseniaspora valbyensis: 30 °C [Wang 2008]
Thermal stability in Hanseniaspora valbyensis: 10-30 °C (enzyme retains approximately 90% and 50% of the original activity after being incubated at 10°C and 30°C for 1 h, respectively) [Wang 2008]
Purification in Hanseniaspora valbyensis: enzyme is solubilized from lipid particles using 1% Triton X-100 and then purified by three steps of chromatographic separations with diethylaminoethlyl (DEAE) Sepharose, Sephadex G-75 and Octyl Sepharose, respectively [Wang 2008]
Natural substrates and products in Cucumis melo: acetyl-CoA + alcohol -> CoA + acetate [Khanom 2008]
Substrates and products in Cucumis melo: 1-octen-3-ol + acetyl-CoA -> oct-1-en-3-yl acetate + CoA [Shalit 2001]; 3-methylthio-1-propanol + acetyl-CoA -> 3-(methylthio)propyl acetate + CoA [Shalit 2001]; benzyl alcohol + acetyl-CoA -> benzyl acetate + CoA [Shalit 2001]; butanol + acetyl-CoA -> butyl acetate + CoA [Shalit 2001]; hexanol + acetyl-CoA -> hexyl acetate + CoA [Shalit 2001]; isoamylalcohol + acetyl-CoA -> isoamyl acetate + CoA [Shalit 2001]; octanol + acetyl-CoA -> octyl acetate + CoA [Shalit 2001]; phenylethyl alcohol + acetyl-CoA -> phenylethyl acetate + CoA [Shalit 2001]; acetyl-CoA + 2-hexenol -> CoA + 2-hexenyl acetate [Khanom 2008]; acetyl-CoA + 2-phenyl ethanol -> CoA + 2-phenyl ethyl acetate [Khanom 2008]; acetyl-CoA + 3-phenyl-1-propanol -> CoA + 3-phenylpropyl acetate [Khanom 2008]; acetyl-CoA + benzyl alcohol -> CoA + benzyl acetate [Khanom 2008]; acetyl-CoA + ethanol -> CoA + ethyl acetate [Khanom 2008]; acetyl-CoA + hexanol -> CoA + hexyl acetate [Khanom 2008]; acetyl-CoA + isoamyl alcohol -> CoA + isoamyl acetate [Khanom 2008]; acetyl-CoA + isobutanol -> CoA + isobutyl acetate [Khanom 2008]
Cofactors in Cucumis melo: acetyl-CoA [Khanom 2008]
Specific activity in Cucumis melo: activity increases during ripening [Shalit 2001]
Source tissue in Cucumis melo: fruit [Shalit 2001]; pulp [Khanom 2008]
Substrates and products in Vasconcellea cundinamarcensis: acetyl-CoA + benzyl alcohol -> CoA + benzyl acetate [Balbontin 2010]; acetyl-CoA + butanol -> CoA + butyl acetate (product: less than 0.01% of the activity with benzyl alcohol. Product is found in papaya fruit) [Balbontin 2010]; acetyl-CoA + cinnamyl alcohol -> CoA + cinnamyl acetate (product: about 7.5% of the activity with benzyl alcohol. Product not found in papaya fruit) [Balbontin 2010]; acetyl-CoA + ethanol -> CoA + ethyl acetate (product: very poor substrate. Product is found in papaya fruit) [Balbontin 2010]; acetyl-CoA + geranyl alcohol -> CoA + geranyl acetate (product: about 12% of the activity with benzyl alcohol. Product not found in papaya fruit) [Balbontin 2010]; acetyl-CoA + hexanol -> CoA + hexyl acetate (product: about 0.1% of the activity with benzyl alcohol. Product is found in papaya fruit) [Balbontin 2010]; acetyl-CoA + octanol -> CoA + octyl acetate (product: about 0.2% of the activity with benzyl alcohol. Product is found in papaya fruit) [Balbontin 2010]; acetyl-CoA + phenylethanol -> CoA + phenylethyl acetate (product: about 3% of the activity with benzyl alcohol. Product not found in papaya fruit) [Balbontin 2010]; butanoyl-CoA + butanol -> CoA + butyl butanoate (product: product is found in papaya fruit) [Balbontin 2010]; butanoyl-CoA + ethanol -> CoA + ethyl butanoate (poor substrates; product: product is found in papaya fruit) [Balbontin 2010]; hexanoyl-CoA + butanol -> CoA + butyl hexanoate (product: product is found in papaya fruit) [Balbontin 2010]; hexanoyl-CoA + ethanol -> CoA + ethyl hexanoate (product: product is found in papaya fruit) [Balbontin 2010]; hexanoyl-CoA + methanol -> CoA + methyl hexanoate (product: product is found in papaya fruit) [Balbontin 2010]; no activity is registered for the formation of hexyl hexanoate [Balbontin 2010]
Expression in Vasconcellea cundinamarcensis: accumulation of transcripts during ripening is induced by ethylene [Balbontin 2010]; accumulation of transcripts during ripening is inhibited by 1-methylcyclopropene [Balbontin 2010]; exclusively expressed in fruit tissues, high level of transcripts accumulates during ripening [Balbontin 2010]
Source tissue in Vasconcellea cundinamarcensis: fruit (exclusively expressed in fruit tissues, high level of transcripts accumulates during ripening and increase in transcripts correlates with increase in enzymic activity) [Balbontin 2010]
Subunits in Vasconcellea cundinamarcensis: x * 51400, calculated [Balbontin 2010]
Molecular weight in Vasconcellea cundinamarcensis: 51400 Da (x * 51400, calculated) [Balbontin 2010]
Cloning in Vasconcellea cundinamarcensis: expression in Saccharomyces cerevisiae [Balbontin 2010]
Purification in Vasconcellea cundinamarcensis: recombinant renzyme, partial [Balbontin 2010]
Substrates and products in Rosa hybrid cultivar: benzyl alcohol + acetyl-CoA -> benzyl acetate + CoA [Guterman 2006]; geraniol + acetyl-CoA -> geranyl acetate + CoA [Guterman 2006]; octanol + acetyl-CoA -> octyl acetate + CoA [Guterman 2006]; phenylethanol + acetyl-CoA -> phenylethyl acetate + CoA [Guterman 2006]
KM in Rosa hybrid cultivar: 0.04738 mM for acetyl-CoA (cosubstrate: geraniol) [Guterman 2006]; 0.08638 mM for acetyl-CoA (cosubstrate: benzyl alcohol) [Guterman 2006]; 0.134 mM for acetyl-CoA (cosubstrate: phenylethanol) [Guterman 2006]; 1.54 mM for benzyl alcohol [Guterman 2006]; 2.783 mM for geraniol [Guterman 2006]; 3.4 mM for phenyl ethanol [Guterman 2006]
kcat in Rosa hybrid cultivar: 0.119 s-1 for benzyl alcohol [Guterman 2006]; 0.128 s-1 for acetyl-CoA (cosubstrate: benzyl alcohol) [Guterman 2006]; 0.28 s-1 for acetyl-CoA (cosubstrate: geraniol) [Guterman 2006]; 0.43 s-1 for geraniol [Guterman 2006]; 0.54 s-1 for acetyl-CoA (cosubstrate: phenylethanol) [Guterman 2006]; 0.72 s-1 for phenyl ethanol [Guterman 2006]
Cloning in Rosa hybrid cultivar: generation of transgenic petunia plants expressing the rose gene under the control of a CaMV-35S promoter [Guterman 2006]
Function in Prunus mume: physiological function (transient expression in tobacco leaf indicates that isoform CFAT1, but not isoform CFAT2, may be involved in eugenol synthesis in Prunus mume) [Zhang 2019]
Localisation in Prunus mume: cytoplasm (both isoforms CFAT1 and CFAT2) [Zhang 2019]; nucleus (both isoforms CFAT1 and CFAT2) [Zhang 2019]
Source tissue in Prunus mume: carpel (isoform CFAT1 expression is higher in stamens and petals than in sepals and pistils, while CFAT2 expression is higher in pistils and sepals than in stamens and petals) [Zhang 2019]; the relative expression of isoform CFAT1 increases from stage 1 to stage 4 of flower development, reaching a maximum level at stage 4, then declines in stage 5. The expression of isoform CFAT2, as a whole, decreases from stage 1 to stage 4 of flower development and then increases in stage 5 [Zhang 2019]; petal (isoform CFAT1 expression is higher in stamens and petals than in sepals and pistils, while CFAT2 expression is higher in pistils and sepals than in stamens and petals) [Zhang 2019]; sepal (isoform CFAT1 expression is higher in stamens and petals than in sepals and pistils, while CFAT2 expression is higher in pistils and sepals than in stamens and petals) [Zhang 2019]; stamen (isoform CFAT1 expression is higher in stamens and petals than in sepals and pistils, while CFAT2 expression is higher in pistils and sepals than in stamens and petals) [Zhang 2019]
Subunits in Prunus mume: x * 50962, isoform CFAT2, calculated from sequence [Zhang 2019]; x * 51610, isoform CFAT1, calculated from sequence [Zhang 2019]
Substrates and products in Musa x paradisiaca: isoamylalcohol + acetyl-CoA -> isoamyl acetate + CoA [Harada 1985]
KM in Musa x paradisiaca: 0.05 mM for acetyl-CoA [Harada 1985]; 0.4 mM for Isoamylalcohol [Harada 1985]
Specific activity in Musa x paradisiaca: activity increases during ripening [Harada 1985]
Localisation in Musa x paradisiaca: soluble [Harada 1985]
Source tissue in Musa x paradisiaca: fruit [Harada 1985]
Molecular weight in Musa x paradisiaca: 40000 Da (gel filtration) [Harada 1985]
pH optimum in Musa x paradisiaca: 8.5 [Harada 1985]
Temperature optimum in Musa x paradisiaca: 30 °C [Harada 1985]
pH stability in Musa x paradisiaca: 7.5-9 [Harada 1985]
Stability in Musa x paradisiaca: very labile at pH values lower than pH 7.0 [Harada 1985]
Source tissue in Solanum lycopersicum: pulp [Ueda 1997]
Molecular weight in Solanum lycopersicum: 17000 Da (gel filtration) [Ueda 1997]
pH optimum in Solanum lycopersicum: 8 [Ueda 1997]
Temperature optimum in Solanum lycopersicum: 30-40 °C [Ueda 1997]
Purification in Solanum lycopersicum: partially purified [Ueda 1997]
Substrates and products in Wickerhamomyces anomalus: isobutanol + acetyl-CoA -> isobutyl acetate + CoA [Kang 1986]
pH optimum in Wickerhamomyces anomalus: 7 [Kang 1986]
Temperature optimum in Wickerhamomyces anomalus: 30 °C [Kang 1986]
Purification in Wickerhamomyces anomalus: ammonium sulfate, Sephadex G-150, DEAE-Sephadex A-50 [Kang 1986]
Substrates and products in Saccharomyces pastorianus: isoamylalcohol + acetyl-CoA -> isoamyl acetate + CoA [Mason 2000]
Subunits in Saccharomyces pastorianus: x * 63200, alcohol acetyltransferase I [Mason 2000]
Molecular weight in Saccharomyces pastorianus: 63200 Da (x * 63200, alcohol acetyltransferase I) [Mason 2000]
Cloning in Saccharomyces pastorianus: cloning of ATF1 and ATF2 genes encoding alcohol acetyltransferases [Mason 2000]
Substrates and products in Musa acuminata: isobutanol + acetyl-CoA -> isobutyl acetate + CoA [Wendakoon 2006]
Source tissue in Musa acuminata: fruit (activity is not significantly affected by shortterm anaerobic conditions in ripened bananas) [Wendakoon 2006]; pulp [Wendakoon 2006]
Substrates and products in Saccharomyces kudriavzevii: acetyl-CoA + 2-phenylethanol -> CoA + 2-phenylethyl acetate [Stribny 2016]; acetyl-CoA + isoamyl alcohol -> CoA + isoamyl acetate [Stribny 2016]; acetyl-CoA + isobutanol -> CoA + isobutyl acetate [Stribny 2016]
Function in Saccharomyces kudriavzevii: physiological function (heterologous expression of the individual ATF1 and ATF2 genes in Saccharomyces cerevisiae results in the enhanced production of several higher alcohols and acetate esters. An increase of 2-phenylethyl acetate production is observed. When grown with individual amino acids as the nitrogen source, the strain that harbors ATF1 shows particularly high 2-phenylethyl acetate production and the strains with introduced ATF2 reveal increased production of isobutyl acetate, isoamyl acetate, and 2-phenylethyl acetate) [Stribny 2016]
Subunits in Cladosporium cladosporioides: x * 22000, SDS-PAGE [Minetoki 1993]
Molecular weight in Cladosporium cladosporioides: 22000 Da (x * 22000, SDS-PAGE) [Minetoki 1993]
pH optimum in Cladosporium cladosporioides: 5.9 [Minetoki 1993]
Natural substrates and products in Malus domestica: activity of alcohol acyl-CoA transferase, a key enzyme in ester biosynthesis, shows an ethylene dependent pattern of regulation [Defilippi 2005]
Source tissue in Malus domestica: exocarp (with and without skin tissue) [Defilippi 2005]
Cloning in Kluyveromyces lactis: overexpressed in Saccharomyces cerevisiae: Gas chromatographic analysis of small-scale fermentations with the transformant strain shows that KlATF overexpression only causes a moderate increase in acetate esters compared to Saccharomyces cerevisiae ATF1 overexpression results in a substantial increase in acetate ester levels [Van Laere 2008]
Substrates and products in Saccharomyces kudriavzevii IFO1802 / Saccharomyces uvarum CECT12600: acetyl-CoA + 2-phenylethanol -> CoA + 2-phenylethyl acetate [Stribny 2016]; acetyl-CoA + isoamyl alcohol -> CoA + isoamyl acetate [Stribny 2016]; acetyl-CoA + isobutanol -> CoA + isobutyl acetate [Stribny 2016]
Natural substrates and products in Saccharomyces cerevisiae ATCC 204508: acetyl-CoA + an alcohol -> CoA + an acetyl ester [Hu 2016]
Natural substrates and products in Saccharomyces cerevisiae YPH499: acetyl-CoA + indole-3-ethanol -> CoA + indole-3-ethanol acetate [Kong 2020]
Natural substrates and products in Saccharomyces cerevisiae 38: acetyl-CoA + an alcohol -> CoA + an acetyl ester [Hu 2016]

Enzyme: EC 2.3.1.84: alcohol O-acetyltransferase.
Protein in Saccharomyces uvarum: brewery lager yeast [Yoshioka 1981]; studied in [Fujii 1994, Stribny 2016]
Protein in Cymbopogon martinii: var. motia, PRC1 [Sharma 2005]; studied in [Sharma 2013]
Names used in Cymbopogon martinii: geraniol AAT [Sharma 2005]; geraniol:acetyl CoA acetyltransferase [Sharma 2005]; GAAT [Sharma 2013]; geraniol:acetyl coenzyme A acetyltransferase [Sharma 2013]
Protein in Petunia x hybrida: CFAT (A1XWY7) [Dexter 2007]
Names used in Petunia x hybrida: PhCFAT [Dexter 2007]
Protein in Hanseniaspora valbyensis: studied in [Wang 2008]
Names used in Hanseniaspora valbyensis: AAT [Wang 2008]; alcohol acetyltransferase [Wang 2008]
Protein in Cucumis melo: var. arava, aromatic melon [Shalit 2001]; Cucumis melo L. cv. Earls favorite melon; Cucumis melo L. cv. Prince melon [Khanom 2008]
Names used in Cucumis melo: AAT [Khanom 2008]; alcohol acetyl-transferase [Khanom 2008]
Protein in Vasconcellea cundinamarcensis: AAT1 (D0QJ94) [Balbontin 2010]
Names used in Vasconcellea cundinamarcensis: AAT1 [Balbontin 2010]
Protein in Rosa hybrid cultivar: AAT1 (Q5I6B5) [Guterman 2006]
Names used in Rosa hybrid cultivar: RhAAT [Guterman 2006]
Protein in Prunus mume: studied in [Zhang 2019]
Names used in Prunus mume: CFAT1 [Zhang 2019]; CFAT2 [Zhang 2019]; coniferyl alcohol acetyltransferase [Zhang 2019]
Protein in Musa x paradisiaca: banana [Harada 1985]
Protein in Solanum lycopersicum: studied in [Ueda 1997]
Protein in Wickerhamomyces anomalus: studied in [Kang 1986]
Protein in Saccharomyces pastorianus: bottom-fermenting lager yeast, alcohol acetyltransferases 1 and 2 [Mason 2000]
Protein in Musa acuminata: studied in [Wendakoon 2006]
Names used in Musa acuminata: AAT [Wendakoon 2006]
Protein in Saccharomyces kudriavzevii: studied in [Stribny 2016]
Protein in Cladosporium cladosporioides: studied in [Minetoki 1993]
Protein in Malus domestica: studied in [Defilippi 2005]
Names used in Malus domestica: AAT [Defilippi 2005]
Protein in Kluyveromyces lactis: studied in [Van Laere 2008]
Names used in Kluyveromyces lactis: alcohol acetyltransferase [Van Laere 2008]; KlAtf [Van Laere 2008]
Protein in Saccharomyces kudriavzevii IFO1802 / Saccharomyces uvarum CECT12600: studied in [Stribny 2016]
Protein in Saccharomyces cerevisiae ATCC 204508: ATF1 (P40353), ATF2 (P53296) (ATF1 (P40353): isoform ATF1; ATF2 (P53296): isoform ATF2) [Li 2018]; ATF1 (P40353) [Hu 2016]
Protein in Saccharomyces cerevisiae YPH499: studied in [Kong 2020]
Protein in Saccharomyces cerevisiae 38: ATF1 (P40353) (sequence of strain S288c which is about 99% homologous to strain 38) [Hu 2016]
Protein in Cyberlindnera mrakii: studied in [Fukuda 1998]
Protein in no activity in Cucumis melo: var. rochet [Shalit 2001]
Protein in Saccharomyces cerevisiae BY4742: studied in [Lin 2014]

References:
[Yoshioka 1981] Yoshioka, K.; Hashimoto, N. Ester formation by alcohol acetyltransferase from brewer's yeast (1981), Agric. Biol. Chem., 45, 2183-2190.
[Kang 1986] Kang, H.S.; Kim, J.H.; Shin, H.K. Partial purifiction and catalytic properties of alcohol acetyltransferase from Hansenula anomala (1986), Sanop Misaengmul Hakhoechi, 14, 69-73.
[Harada 1985] Harada, M.; Ueda, Y.; Iwata, T. Purification and some properties of alcohol acetyltransferase from banana fruit (1985), Plant Cell Physiol., 26, 1067-1074.
[Minetoki 1993] Minetoki, T.; Bogaki, T.; Iwamatsu, A.; Fujii, T.; Hamachi, M. The purification, properties and internal peptide sequences of alcohol acetyltransferase isolated from Saccharomyces cerevisiae Kyokai No. 7 (1993), Biosci. Biotechnol. Biochem., 57, 2094-2098.
[Fujii 1994] Fujii, T.; Nagasawa, N.; Iwamatsu, A.; Bogaki, T.; Tamai, Y.; Hamachi, M. Molecular cloning, sequence analysis, and expression of the yeast alcohol acetyltransferase gene (1994), Appl. Environ. Microbiol., 60, 2786-2792.
[Ueda 1997] Ueda, Y.; Nishimura, K.; Chachin, K. Alcohol acetyltransferase in tomato (Lycopersicon esculentum Mill) (1997), Appl. Biol. Sci., 3, 25-32.
[Fukuda 1998] Fukuda, K.; Yamamoto, N.; Kiyokawa, Y.; Yanagiuchi, T.; Wakai, Y.; Kitamoto, K.; Inoue, Y.; Kimura, A. Balance of activities of alcohol acetyltransferase and esterase in Saccharomyces cerevisiae is important for production of isoamyl acetate (1998), Appl. Environ. Microbiol., 64, 4076-4078.
[Mason 2000] Mason, A.B.; Dufour, J.P. Alcohol acetyltransferases and the significance of ester synthesis in yeast (2000), Yeast, 16, 1287-1298.
[Shalit 2001] Shalit, M.; Katzir, N.; Tadmor, Y.; Larkov, O.; Burger, Y.; Shalekhet, F.; Lastochkin, E.; Ravid, U.; Amar, O.; Edelstein, M.; Karchi, Z.; Lewinsohn, E. Acetyl-CoA: Alcohol acetyltransferase activity and aroma formation in ripening melon fruits (2001), J. Agric. Food Chem., 49, 794-799.
[Sharma 2005] Sharma, P.K.; Sangwan, N.S.; Sangwan, R.S. Trichloroacetic acid-facilitated coenzyme A-SH-stabilization-based end-point spectrophotometric 5,5-dithiobis-2-nitrobenzoic acid assay for plant terpene alcohol acetyltransferases (2005), Anal. Biochem., 346, 176-178.
[Wendakoon 2006] Wendakoon, S.K.; Ueda, Y.; Imahori, Y.; Ishimaru, M. Effect of short-term anaerobic conditions on the production of volatiles, activity of alcohol acetyltransferase and other quality traits of ripened bananas [Erratum: 2006 Oct., v. 86, issue 13, p. 2241.] (2006), J. Sci. Food Agric., 86, 1475-1480.
[Guterman 2006] Guterman, I.; Masci, T.; Chen, X.; Negre, F.; Pichersky, E.; Dudareva, N.; Weiss, D.; Vainstein, A. Generation of phenylpropanoid pathway-derived volatiles in transgenic plants: rose alcohol acetyltransferase produces phenylethyl acetate and benzyl acetate in petunia flowers (2006), Plant Mol. Biol., 60, 555-563.
[Defilippi 2005] Defilippi, B.G.; Kader, A.A.; Dandekar, A.M. Apple aroma: alcohol acyltransferase, a rate limiting step for ester biosynthesis, is regulated by ethylene (2005), Plant Sci., 168, 1199-1210.
[Van Laere 2008] Van Laere, S.D.; Saerens, S.M.; Verstrepen, K.J.; Van Dijck, P.; Thevelein, J.M.; Delvaux, F.R. Flavour formation in fungi: characterisation of KlAtf, the Kluyveromyces lactis orthologue of the Saccharomyces cerevisiae alcohol acetyltransferases Atf1 and Atf2 (2008), Appl. Microbiol. Biotechnol., 78, 783-792.
[Wang 2008] Wang, H.Y.; Xu, Y.; Fan, L.; Jin, Y.G. Enzymatic characteristics of alcohol acetyltransferase from Hanseniaspora valbyensis, a non-Saccharomyces yeast (2008), J. Food Biochem., 32, 506-520.
[Khanom 2008] Khanom, M.; Ueda, Y. Bioconversion of aliphatic and aromatic alcohols to their corresponding esters in melons (Cucumis melo L. cv. Prince melon and cv. Earls favorite melon) (2008), Postharvest Biol. Technol., 50, 18-24.
[Balbontin 2010] Balbontin, C.; Gaete-Eastman, C.; Fuentes, L.; Figueroa, C.R.; Herrera, R.; Manriquez, D.; Latche, A.; Pech, J.C.; Moya-Leon, M.A. VpAAT1, a gene encoding an alcohol acyltransferase, is involved in ester biosynthesis during ripening of mountain papaya fruit (2010), J. Agric. Food Chem., 58, 5114-5121.
[Dexter 2007] Dexter, R.; Qualley, A.; Kish, C.M.; Ma, C.J.; Koeduka, T.; Nagegowda, D.A.; Dudareva, N.; Pichersky, E.; Clark, D. Characterization of a petunia acetyltransferase involved in the biosynthesis of the floral volatile isoeugenol (2007), Plant J., 49, 265-75.
[Sharma 2013] Sharma, P.K.; Sangwan, N.S.; Bose, S.K.; Sangwan, R.S. Biochemical characteristics of a novel vegetative tissue geraniol acetyltransferase from a monoterpene oil grass (Palmarosa, Cymbopogon martinii var. Motia) leaf (2013), Plant Sci., 203-204, 63-73.
[Lin 2014] Lin, J.L.; Wheeldon, I. Dual N- and C-terminal helices are required for endoplasmic reticulum and lipid droplet association of alcohol acetyltransferases in Saccharomyces cerevisiae (2014), PLoS ONE, 9, e104141.
[Kong 2020] Kong, S.; Zhang, J.; Li, X.; Pan, H.; Guo, D. De novo biosynthesis of indole-3-ethanol and indole-3-ethanol acetate in engineered Escherichia coli (2020), Biochem. Eng. J., 154, 107432 .
[Li 2018] Li, W.; Cui, D.; Wang, J.; Liu, X.; Xu, J.; Zhou, Z.; Zhang, C.; Chen, Y.; Xiao, D. Overexpression of different alcohol acetyltransferase genes with BAT2 deletion in Saccharomyces cerevisiae affects acetate esters and higher alcohols (2018), Eur. Food Res. Technol., 244, 555-564 .
[Hu 2016] Hu, Z.; Li, X.; Wang, H.; Niu, C.; Yuan, Y.; Yue, T. A novel method to quantify the activity of alcohol acetyltransferase using a SnO2-based sensor of electronic nose (2016), Food Chem., 203, 498-504 .
[Stribny 2016] Stribny, J.; Querol, A.; Perez-Torrado, R. Differences in enzymatic properties of the Saccharomyces kudriavzevii and Saccharomyces uvarum alcohol acetyltransferases and their impact on aroma-active compounds production (2016), Front. Microbiol., 7, 897 .
[Zhang 2019] Zhang, T.; Huo, T.; Ding, A.; Hao, R.; Wang, J.; Cheng, T.; Bao, F.; Zhang, Q. Genome-wide identification, characterization, expression and enzyme activity analysis of coniferyl alcohol acetyltransferase genes involved in eugenol biosynthesis in Prunus mume (2019), PLoS ONE, 14, e0223974 .